A compound

Properties:
  Formula: C12H16O3
  Exact mass: 208.1099
  Mol weight: 208.25

Name of this compound: Isoelemicin
KEGG compound C16975

Cross-references:
  CAS: 5273-85-8
  PubChem: 96023461
  KNApSAcK: C00031898
  NIKKAJI: J8.828E
